Protein Adduct Formation leads to Unfolded Protein Response
Key event relationship 1729, AOP-Wiki
Upstream event: Protein Adduct Formation
Downstream event: Unfolded Protein Response

Part of:
- CYP2E1 activation and formation of protein adducts leading to neurodegeneration (AOP 260)

Description:
Covalent binding of metabolites or other molecules, such as HNE, with key ER proteins can induce ER stress or can cause oxidative damage in the ER. The mechanism is not completely understood. The principle is that modified proteins are not able to be folded in the correct way, leading to accumulation of unfolded proteins in the ER. Another possibility is that key proteins in the ER are altered, which inhibits their function. Ultimately the ER homeostasis will be disturbed, which leads to ER stress and the activation of UPR.

Weight of evidence:
HNE-modified proteins are detected after lipid peroxidation, as is described in KER 4. More recent research showed that the modified proteins by HNE are also ER proteins, such as protein disulphide isomerase, glucose regulated protein 58/78 and heat shock protein 60. To confirm whether protein-HNE adducts can induce ER stress and UPR, changes in the PERK pathway were monitored. After HNE treatment in rat aortic smooth muscle cells the expression in the PERK pathway increased. Cumaoglu et al. performed a study related to diabetes, and also found that a higher concentration of HNE in cells lead to a higher expression of PERK. Moreover, other proteasomes function in the cell can be carbonylated by CYP2E1 dependent oxidant stress.
For toxicants which can directly form protein adducts which leads to UPR is not much known, certainly not about the mechanism. Cisplatin can bind to microsomal compartments which induce ER stress and ultimately UPR. Metabolites of cyclosporin and acetaminophen can also bind to microsomal compartments with the same effect as cisplatin.
Acetaldehyde and malondialdehyde (product lipid peroxidation) can react together and can form MAA-adducts. There is no direct link with UPR, but the MAA-adducts are very stable. MAA modified proteins are found in the lungs and skin. Further research is needed to detect whether the can interact with ER proteins.

Biological plausibility:
The biological plausibility can be found in literature, but mechanism is not known. For ethanol, the metabolite acetaldehyde specifically, there is no direct link between protein adduct and UPR

References:
Sapkota, M. & Wyatt, T. A. Alcohol, aldehydes, adducts and airways. Biomolecules 5, 2987–3008 (2015).
Tuma, D. J. Role of malondialdehyde-acetaldehyde adducts in liver injury. Free Radical Biology and Medicine 32, 303–308 (2002).
Foufelle, F. & Fromenty, B. Role of endoplasmic reticulum stress in drug-induced toxicity. Pharmacol. Res. Perspect. 4, e00211 (2016).
Haberzettl, P. & Hill, B. G. Oxidized lipids activate autophagy in a JNK-dependent manner by stimulating the endoplasmic reticulum stress response. Redox Biol. 1, 56–64 (2013).
Galligan, J. J. et al. Oxidative stress-mediated aldehyde adduction of GRP78 in a mouse model of alcoholic liver disease: Functional independence of ATPase activity and chaperone function. Free Radic. Biol. Med. 73, 411–420 (2014).
Cumaoglu, A., Arıcıoglu, A. & Karasu, C. Redox status related activation of endoplasmic reticulum stress and apoptosis caused by 4-hydroxynonenal exposure in INS-1 cells. Toxicol. Mech. Methods 24, 362–367 (2014).
Kessova, I. G. & Cederbaum, A. I. The effect of CYP2E1-dependent oxidant stress on activity of proteasomes in HepG2 cells. J Pharmacol Exp Ther 315, 304–312 (2005).
Huličiak, M. et al. Covalent binding of cisplatin impairs the function of Na +/K +-ATPase by binding to its cytoplasmic part. Biochem. Pharmacol. 83, 1507–1513 (2012).
Sadrieh, N. & Thomas, P. E. Characterization of rat cytochrome P450 isozymes involved in the covalent binding of cyclosporin A to microsomal proteins. Toxicol. Appl. Pharmacol. 127, 222–232 (1994).
Shin, N. Y., Liu, Q., Stamer, S. L. & Liebler, D. C. Protein targets of reactive electrophiles in human liver microsomes. Chem. Res. Toxicol. 20, 859–867 (2007).